Regulon: BglR regulon
Species: Bifidobacterium dentium Bd1
Database: RegPrecise 3
Biological process: Beta-glucosides utilization
Effector: Beta-glucoside
Regulator family: LacI
Regulator locus tag: BDP_0953
Regulog: BglR - Bifidobacteriaceae
Regulator type: Transcription factor
Regulation mode: repressor
Size: 5 genes in 2 operons
Method: comparative genomics reconstruction; positions are relative to the first gene's start codon

Regulated operons:
Operon bglE-bglF-bglG-bglB
  Sites: CAATCTAAGCGCTTAAATAT at -72 (score 5.6); CAGTCTAACCGCTTAGATTG at -46 (score 6.6)
  bglE (BDP_0952): Beta-glucosides ABC transporter, substrate-binding protein
  bglF (BDP_0951): Beta-glucosides ABC transporter, permease component 1
  bglG (BDP_0950): Beta-glucosides ABC transporter, permease component 2
  bglB (BDP_0949): Beta-glucosidase (EC 3.2.1.21)
Operon bglR
  Site: GTACCAAAGCGCTTAAATTG at -220 (score 5.3)
  bglR (BDP_0953): Transcriptional regulator of beta-glucosides utilization, LacI family
